12-ethyl-8-isobutylbacteriochlorophyllide c (cpd34179) in ModelSEED biochemistry

formula C37H41MgN4O4, charge -1, mass 629.052; SMILES CCC1:C2:C3:C(:C4:[N]5:C(:C(C):C6:C(C):C([C@@H](C)O):C7:C:C8:C(C):C(CC(C)C):C9:C:C:1:[N]:3[Mg]~5(<-[N]:8:9)[N]:7:6)[C@@H](C)[C@@H]4CCC(=O)[O-])CC2=O

MetaCyc CPD-18862

Formed in:
- S-Adenosyl-L-methionine + 12-ethyl-8-isobutylbacteriochlorophyllide d <=> S-Adenosyl-homocysteine + H+ + 12-ethyl-8-isobutylbacteriochlorophyllide c (rxn40615, EC 2.1.1.333)
Consumed in:
- H2O + 2 S-Adenosyl-L-methionine + 12-ethyl-8-isobutylbacteriochlorophyllide c <=> 2 L-Methionine + 2 H+ + 2 5'-Deoxyadenosine + 12-ethyl-8-isobutylbacteriochlorophyllide e (rxn41030, EC 1.17.98.2)
- H2O + S-Adenosyl-L-methionine + 12-ethyl-8-isobutylbacteriochlorophyllide c <=> L-Methionine + H+ + 5'-Deoxyadenosine + 12-ethyl-71-hydroxy-8-isobutylbacteriochlorophyllide c (rxn44388)
- H+ + Farnesyldiphosphate + 12-ethyl-8-isobutylbacteriochlorophyllide c <=> PPi + 12-ethyl-8-isobutylbacteriochlorophyll c (rxn48041)